Pathway figure: The metabolic pathway involved in photosynthesis
Paper: Comparative Physiological and Transcriptomic Analyses Reveal Mechanisms of Improved Osmotic Stress Tolerance in Annual Ryegrass by Exogenous Chitosan. Junming Zhao, et al. Genes (Basel). 2019 Nov;10(11):853. PMC6895815, F8
Automatic matches of the figure's words to Homo sapiens gene names (unchecked): SLCO1A2, RPL18, MT-CYB, AIMP1, BFSP2, FES, MT-CO2, PC, C6

Caption: The metabolic pathway involved in photosynthesis. Definition of genes encoding proteins: (1) PsbP, photosystem II oxygen-evolving enhancer protein 2; (2) Psb27, photosystem II Psb27 protein; (3) PsaN, photosystem I subunit PsaN; (4) PetF, ferredoxin; (5) PetH, ferredoxin-NADP+ reductase. Red boxes indicated an up-regulation.
